MNXR205796: reaction in the MetaNetX namespace

Reaction: PMF (MNXM01) [side 1] + Hesperetin 3'-O-glucuronide (MNXM126436) [side 1] = PMF (MNXM01) [side 2] + Hesperetin 3'-O-glucuronide (MNXM126436) [side 2]
Mass and charge balanced. Transport between compartments.

The same reaction in each source database:
- VMH HST_3_GLCt2: h [extracellular] + Hesperetin 3-O-Glucuronide (Aglycone Of Hesperidin) [extracellular] => h [cytosol] + Hesperetin 3-O-Glucuronide (Aglycone Of Hesperidin) [cytosol]
- VMH HST_3_GLCt2pp: h [periplasm] + Hesperetin 3-O-Glucuronide (Aglycone Of Hesperidin) [periplasm] => h [cytosol] + Hesperetin 3-O-Glucuronide (Aglycone Of Hesperidin) [cytosol]
